Candidate Homo sapiens genes, from OCR of the figure and alias matching: HTT, C3, KMO

Caption: Sights and mechanisms of mHTT toxicity in yeast models of HD. Multiple sources and modulatory pathways of mHTT toxicity have been identified in different models of HD in yeast (dysfunctional mitochondria, aggregation, altered stress responses, kynurenine pathway, and more). The combination of toxic effects leads to increased cell death. The microscopy inset shows pictures of typical aggregation of GFP tagged exon 1-poly(Q) constructs in a widely used S. cerevisiae model of HD (), 24 h after galactose-induction of chronologically aged yeast cells. KMO, kynurenine 3-monooxygenase; ROS, reactive oxygen species.
Paper: Studying Huntington’s Disease in Yeast: From Mechanisms to Pharmacological Approaches. Sebastian Hofer, et al. Front Mol Neurosci. 2018;11:318. PMC6131589, F1
Pathway figure: Sights and mechanisms of mHTT toxicity in yeast models of HD
